Pathway figure: Renal and Intestinal Urate Physiology
Paper: Urate Transport in Health and Disease. Victoria L. Halperin Kuhns, et al. Best Pract Res Clin Rheumatol. ;35(4):101717-101717. PMC8678298, F1
Automatic matches of the figure's words to Homo sapiens gene names (unchecked): SLC22A12, SLC2A9, MAL, SLC17A4, ABCG2, SLC22A7, OAT

Caption: (A) The proximal tubule of the renal nephron is the principal site of urate (UA) handling through both secretion (blue arrow) and reabsorption (purple arrow). (B) Expression patterns of human urate transporter genes. Secretory transporter genes are shown in blue, while reabsorptive transporter genes are shown in purple. Gradients are displayed on the membranes of expression, with SLC22A6/7/8 and SLC2A9 coding for basolateral proteins, and ABCG2, SLC17A1/3, and SLC22A11/12/13 encoding apical transporters. The darker the color, the higher the expression, based on data from the Kidney Interactive Transcriptomics database[]. Percentages delineate the amount of the original urate filtered load is either reabsorbed (purple arrows) or secreted (blue arrow) leading to a final fraction excretion of urate (FEUA) shown in black. Transporter protein localization and transport patterns are shown for the S1 (C) and S3 (D) segments. (C) Transporters most abundantly expressed in the S1 segments include transporters of the secretory pathway: NPT1 (SLC17A1), NPT4 (SLC17A3), OAT1 (SLC22A6) and OAT3 (SLC22A8), shown in blue, and transporters of the reabsorptive pathway: OAT4 (SLC22A11), OAT10 (SLC22A13), and SLC2A9/GLUT9 (SLC2A9), shown in purple. (D) Transporters most abundantly expressed in the S3 segment include secretory pathway transporters ABCG2/BCRP (ABCG2), OAT1, OAT2 (SLC22A7) and OAT3 shown in blue, and reabsorptive pathway transporters URAT1 (SLC22A12), SLC2A9, OAT4, and OAT10, shown in purple. Additional transporters that are functionally coupled to urate transport include the sodium cotransporters SMCT1 (SLC5A8) and NaDC3 (SLC13A3) shown in red. Blue and purple arrows indicate the direction of urate transport, while black and red arrows indicate transport of counter ions. (E) Urate is also excreted through the jejunum segment of the small intestine, where urate may enter through basolateral SLC2A9 (**well established in mice, requires further confirmation in humans), and is then secreted into the lumen primarily through ABCG2 with some potential contribution from SLC17A4 (SLC14A4). *Some transporters have many known endogenous substrates, with only the most relevant shown. Lac: lactate; αKG: alpha-ketoglutarate; OA: organic anion; Pi: inorganic phosphate. Endogenous OAs for the OATs may include the following: OAT1: medium chain fatty acids, citrulline, prostaglandin E2 prostaglandin F2, cyclic nucleotides (cAMP, cGMP), folate[, , ]; OAT2: cAMP, GMP, GDP, GTP, cGMP, glutamate, glutarate, α-ketoglutarate, L-ascorbate, orotic acid, trigonelline, hypoxanthine, prostaglandin E2, prostaglandin F2, estrone-3-sulfate, dehydroepiandrosterone sulphate[, ]; OAT3: cAMP, cortisol, glutarate, prostaglandin E2, prostaglandin F2α, dehydroepiandrosterone sulphate, estrone sulphate, estradiol-17β-glucuronide, taurocholate, cholate, indoxyl sulphate [, , , ]; OAT4 estrone-3-sulfate, prostaglandin E2, prostaglandin F2, dehydroepiandrosterone sulphate[, ]; OAT10: lactate, nicotinate, glutathione, succinate[, ]. An additional endogenous OA for NPT1 and NP4 is inorganic phosphate co-transported in cis with Na+[, ]. SMCT1 mediates sodium dependent transport of monocarboxylates including short chain fatty acids, pyruvate and nicotinate[], while NaDC3 mediates sodium coupled transport of di- and tri-carboxylates including, α-ketoglutarate, glutarate and its derivatives, citrate, succinate, and amino acid N-acetyl-L-aspartate[].
